Hedgehog signaling pathway
Therapeutic Approaches for Advanced Basal Cell Carcinoma: A Comprehensive Review. Magdalena Hoellwerth, et al. Cancers (Basel). 2025 Jan;17(1). PMC11718879, F1

Hedgehog signaling pathway. In the resting state, PTCH1 inhibits SMO, which in turn prohibits the activation of GLI. Upon binding SHH with PTCH1, the surface-membrane protein SMO is disinhibited, resulting in the nucleus-bound upregulation of GLI1 and, consecutively, tumor formation. In the case of HHI binding to SMO, GLI1 upregulation is disengaged. Abbreviations: GLI1: glioma associated oncogene 1; HHI: hedgehog inhibitor; PTCH1: Patched; SMO: smoothened; SHH: sonic hedgehog

Possible Homo sapiens genes, matched automatically to the figure's text: PTCH1, GLI1, SMO, SHH
